ATP6V1C2 (Homo sapiens): relations recorded in Comparative Toxicogenomics Database
Gene-to-gene relations here were derived automatically, often by joining two papers through a shared chemical. They need not mean that one gene acts on the other.

ATP6V1C2 has its expression controlled by ESR2 [PMID 20404318]; NOG [PMID 27188386].
ATP6V1C2 is affected by 17beta-estradiol [PMID 19484750, 20404318, 31614463]; 2,2',4,4',5,5'-hexachlorobiphenyl [PMID 23146750]; 2,2',4,4'-Tetrabromodiphenyl ether [PMID 23146750]; Arsenic [PMID 25304211, 32525701]; CGP 52608 [PMID 28238834]; Lactic Acid [PMID 30851411]; all-trans-retinoic acid [PMID 33167477]; benzo[a]pyrene [PMID 27901495]; beta-naphthoflavone [PMID 32858204]; bisphenol A [PMID 23146750, 25181051, 34947998]; copper(II) sulfate [PMID 19549813]; dibutyl phthalate [PMID 36375677]; dorsomorphin [PMID 27188386]; entinostat [PMID 27188386]; hydroquinone [PMID 31256213]; nickel atom [PMID 24768652]; rotenone [PMID 31648047]; sodium arsenite [PMID 34032870]; valproic acid [PMID 23527032, 26272509, 27188386, 28001369].
ATP6V1C2 is in a complex with RORA.